Reaction: 5-dehydroepisterol (MNXM1370323) [side 1] = 5-dehydroepisterol (MNXM1370323) [side 2]
Mass and charge balanced. Transport between compartments.
Compounds:
- 5-dehydroepisterol (MNXM1370323; chebi:52972), C28H44O, charge 0, SMILES C=C(CC[C@@H](C)[C@H]1CC[C@H]2C3=CC=C4C[C@@H](O)CC[C@]4(C)[C@H]3CC[C@]12C)C(C)C

The same reaction in each source database:
- ModelSEED: 5,7,24(28)-Ergostatrienol [inside] = 5,7,24(28)-Ergostatrienol [outside]

Names: TR_met89_c_p

Source identifiers: ModelSEED rxn33030
MetaNetX MNXR180260
